actinorhodin intermediate (cpd26553) in ModelSEED biochemistry

formula C32H24O12, charge -2, mass 604.0; SMILES C[C@H]1O[C@H](CC(=O)[O-])CC2=C1C(=O)C1=C(C=CC(=c3ccc4c(O)c5c(c(O)c4c3O)[C@@H](C)O[C@H](CC(=O)[O-])C=5)C1=O)C2=O; InChIKey NHJINTDTSMSYOG-MQYQWHSLSA-L

MetaCyc CPD1A0-6119

Formed in:
- H2O [inside] + ATP [inside] + actinorhodin intermediate [inside] => ADP [inside] + Phosphate [inside] + H+ [inside] + actinorhodin intermediate [outside] (rxn18883, EC 3.6.3.44)
- 2 Dihydrokalafungin => 2 H+ + actinorhodin intermediate (rxn26496)
Consumed in:
- NADH + O2 + FMN + actinorhodin intermediate => NAD + FMNH2 + Actinorhodin (rxn26497)